Ortholog: P-type Ca2+ transporter type 2B
KEGG ortholog K05850
Symbol: ATP2B
EC: 7.2.2.10

Pathways:
  Calcium signaling pathway (map04020)
  cGMP-PKG signaling pathway (map04022)
  cAMP signaling pathway (map04024)
  Adrenergic signaling in cardiomyocytes (map04261)
  Aldosterone synthesis and secretion (map04925)
  Endocrine and other factor-regulated calcium reabsorption (map04961)
  Salivary secretion (map04970)
  Pancreatic secretion (map04972)
  Mineral absorption (map04978)

Diseases:
  Spinocerebellar ataxia (SCA) (H00063)
  Deafness, autosomal dominant (H00604)
  Deafness, autosomal recessive (H00605)
  Autosomal dominant intellectual developmental disorder (H00773)
  Primary aldosteronism (H01603)

Functional classification:
  Enzymes > 7. Translocases > 7.2  Catalysing the translocation of inorganic cations > 7.2.2  Linked to the hydrolysis of a nucleoside triphosphate > 7.2.2.10  P-type Ca2+ transporter

Genes in model organisms:
  Homo sapiens (human): ATP2B1, ATP2B2, ATP2B3, ATP2B4
  Mus musculus (house mouse): Atp2b2, Atp2b3, Atp2b4, Atp2b1
  Drosophila melanogaster (fruit fly): PMCA
  Caenorhabditis elegans (nematode): mca-2, mca-1, mca-3
  Rattus norvegicus (rat): Atp2b2, Atp2b1, Atp2b3, Atp2b4
  Danio rerio (zebrafish): atp2b1a, atp2b3a, atp2b2, atp2b3b, atp2b1b

Cross-references:
  GO: 0005388
  TC: 3.A.3.2

References:
  Kumar R et al. Molecular cloning of a plasma membrane calcium pump from human osteoblasts. J Bone Miner Res 8:505-13 (1993) PMID:8386431
  Brandt P et al. Determination of the nucleotide sequence and chromosomal localization of the ATP2B2 gene encoding human Ca(2+)-pumping ATPase isoform PMCA2. Genomics 14:484-7 (1992) PMID:1427863
